(R)-pantothenate biosynthesis in Albidiferax ferrireducens (strain ATCC BAA-621 / DSM 15236 / T118) (Rhodoferax ferrireducens)

Class: Cofactor biosynthesis

Sub-pathway: (R)-pantoate from 3-methyl-2-oxobutanoate
Step 1 of 2: 3-methyl-2-oxobutanoate hydroxymethyltransferase, gene panB (Rfer_3033), UniProt Q21U09, EC 2.1.2.11
  (6R)-5,10-methylene-5,6,7,8-tetrahydrofolate + 3-methyl-2-oxobutanoate + H2O = 2-dehydropantoate + (6S)-5,6,7,8-tetrahydrofolate [RHEA:11824]
  Cofactors: Mg(2+)
  Location: Cytoplasm
  Evidence for the pathway: by sequence model

Sub-pathway: beta-alanine from L-aspartate
Step 1 of 1: Aspartate 1-decarboxylase, gene panD (Rfer_3032), UniProt Q21U10, EC 4.1.1.11
  L-aspartate + H(+) = beta-alanine + CO2 [RHEA:19497]
  Cofactors: pyruvate
  Location: Cytoplasm
  Function: Catalyzes the pyruvoyl-dependent decarboxylation of aspartate to produce beta-alanine.
  Evidence for the pathway: by sequence model

Sub-pathway: (R)-pantothenate from (R)-pantoate and beta-alanine
Step 1 of 1: Pantothenate synthetase, gene panC (Rfer_3034), UniProt Q21U08, EC 6.3.2.1
  (R)-pantoate + beta-alanine + ATP = (R)-pantothenate + AMP + diphosphate + H(+) [RHEA:10912]
  Location: Cytoplasm
  Function: Catalyzes the condensation of pantoate with beta-alanine in an ATP-dependent reaction via a pantoyl-adenylate intermediate.
  Evidence for the pathway: by sequence model
